2 reactions in ModelSEED biochemistry, ordered through shared intermediates.

1. rxn25925 | RXN-9906.c | NADH + O2 + H+ + 1-chloro-3-methylbenzene => NAD + 5-chloro-3-methyl benzene dihydrodiol
2. rxn25926 | RXN-9907.c | NAD + 5-chloro-3-methyl benzene dihydrodiol <=> NADH + H+ + 5-Chloro-3-methylcatechol

Name of this MetaCyc pathway: 3-chlorotoluene degradation I
Classes: 3 Chlorotoluene Degradation; Chlorotoluene Degradation; Chloroaromatic Compound Degradation; Chlorinated Compound Degradation; Aromatic Compound Degradation; Degradation/Utilization/Assimilation